EC 2.1.2.8: deoxycytidylate 5-hydroxymethyltransferase

Reaction catalysed:
- dCMP + (6R)-5,10-methylene-5,6,7,8-tetrahydrofolate + H2O = 5-hydroxymethyl-dCMP + (6S)-5,6,7,8-tetrahydrofolate
Other names: dCMP hydroxymethylase; deoxycytidylate hydroxymethylase; Deoxycytidylate hydroxymethyltransferase
Class: Transferases (EC 2.-.-.-) > Transferring one-carbon groups (EC 2.1.-.-) > Hydroxymethyl-, formyl- and related transferases (EC 2.1.2.-)
Rhea reactions: dCMP + (6R)-5,10-methylene-5,6,7,8-tetrahydrofolate + H2O = 5-hydroxymethyl-dCMP + (6S)-5,6,7,8-tetrahydrofolate (RHEA:11280)

Swiss-Prot proteins (3 in 3 organisms):
- Enterobacteria phage T2 (Bacteriophage T2): dCH (P18029)
- Enterobacteria phage T4 (Bacteriophage T4): 42 (P08773)
- Enterobacteria phage T6 (Bacteriophage T6): dCH (P18030)
